Curated chemical-gene interactions, Comparative Toxicogenomics Database
Organism: Rattus norvegicus

Effects on cell and tissue processes:
- [Selenium deficiency affects amino acid metabolic process] which results in decreased abundance of the compound, in Heart (PMID 38796086)

Compound: gamma-glutamylglutamate (MeSH C082810)
